# The Propionicin PLG-1 (Propionicin PLC-1) Family (TC 9.B.66)

Transporter Classification Database family. Class 9: Incompletely Characterized Transport Systems; subclass 9.B: Putative transport proteins.

Propionicin PLG-1 is a bacteriocin produced by Propionibacterium thoenii P127. This bacteriocin inhibits wide range of food-borne pathogens such as Escherichia coli, Pseudomonas aeruginosa, Vibrio parahaemolyticus, Yersinia enterocolitica, Listeria monocytogenes and a strain of Corynebacterium sp. The plg-1 gene expressing propionicin PLG-1 was transformed into various lactic acid bacteria and showed antimicrobial activity against the pathogens cited above. It can therefore be used in probiotic bacteria to combat pathogens (Mohamed and Tahoun 2015).